# FliA regulon

Organism: Desulfohalobium retbaense DSM 5692
Source: RegPrecise 3
Regulator type: Transcription factor
Size: 19 genes in 3 operons
Method: comparative genomics reconstruction; positions are relative to the first gene's start codon

Regulated operons:
Operon Dret_0630-Dret_0631-flaG-fliD-Dret_0634-Dret_0635-Dret_0636
  Site: TAAAGGAA-(11)-TCCGATAA at -145 (score 7.2)
  Dret_0630: flagellin domain protein
  Dret_0631: flagellin domain protein
  flaG (Dret_0632): flagellin FlaG, putative
  fliD (Dret_0633): Flagellar hook-associated protein FliD
  Dret_0634: flagellar protein FliS
  Dret_0635: hypothetical protein
  Dret_0636: type IV pilus assembly PilZ
Operon flgM-Dret_0601-flgK-flgL-csrA-Dret_0605
  Site: TAAACCCC-(11)-GCCGATAC at -114 (score 7.2)
  flgM (Dret_0600): negative regulator of flagellin synthesis FlgM
  Dret_0601: hypothetical protein
  flgK (Dret_0602): flagellar hook-associated protein FlgK, putative
  flgL (Dret_0603): flagellar hook-associated protein FlgL, putative
  csrA (Dret_0604): carbon storage regulator, CsrA
  Dret_0605: Flagellar assembly factor FliW
Operon flgF-flgG-flgA-flgH-flgI-flgJ
  Site: TAAAGTTC-(11)-TCCGATAC at -108 (score 7.9)
  flgF (Dret_0593): Flagellar basal-body rod protein FlgF
  flgG (Dret_0594): Flagellar basal-body rod protein FlgG
  flgA (Dret_0595): Flagellar basal-body P-ring formation protein FlgA
  flgH (Dret_0596): flagellar L-ring protein FlgH
  flgI (Dret_0597): flagellar P-ring protein FlgI
  flgJ (Dret_0598): Flagellar protein FlgJ [peptidoglycan hydrolase] (EC 3.2.1.-)

Biological process: Motility
Regulator family: Sigma70
Regulator locus tag: Dret_0591
Regulog: FliA - Desulfovibrionales
